SNR191 (SGD:S000029463)
Organism: Saccharomyces cerevisiae S288C
Type: Gene Ontology causal activity model

Annotated activities:
- SNR191 acts in rRNA pseudouridine synthesis [PMID 12810910]
- SNR191 has phosphatidylinositol-4,5-bisphosphate binding [PMID 40863722]
- SNR191 has rRNA pseudouridylation guide activity [PMID 12810910]
Other statements:
- SNR191 (located in nucleolus) [PMID 12810910]
- SNR191 (part of box H/ACA snoRNP complex) [PMID 15923376]